MELTF
Organism: Homo sapiens
Protein name: Melanotransferrin

Receptors in cell-cell communication lists:
1. TFRC (Transferrin receptor protein 1): listed by CellTalkDB, LIANA consensus, NicheNet v2, OmniPath ligrecextra; PMID 12688510
2. PLG (Plasminogen): listed by ICELLNET v2, connectomeDB2020; plasma membrane ligand; PMID 15936756